Rhodopsin + hn <=> Bathorhodopsin
KEGG reaction R02905

Equation:
Rhodopsin + hn <=> Bathorhodopsin

Compounds:
hn (C00205)
Rhodopsin (C00778, C20H28R)
Bathorhodopsin (C05914, C20H28R)

Substrate-product pairs:
Rhodopsin / Bathorhodopsin (RC00650)

Pathways:
Retinol metabolism (map00830)

Comment:
non-enzymatic
